Pathway figure: Impairment of substrate channeling from the gap-filling DNA synthesis to the ligation steps in the BER pathway
Paper: Oxidant and environmental toxicant-induced effects compromise DNA ligation during base excision DNA repair. Melike Çağlayan, et al. DNA Repair (Amst). 2015 Dec;36:86-90. PMC4688164, F3
Candidate Homo sapiens genes, from OCR of the figure and alias matching: ERVW-4, UTRN, DENR, APRT, MFAP1, BPIFA4P
